# FaTA, fatA acyl-ACP thioesterase (Arabidopsis thaliana)

Lipid-related gene in the LIPID MAPS Proteome Database (LMP010705). Gene ID 822102. UniProt Q42561.

Synonyms: AtFaTA; FaTA; fatA acyl-ACP thioesterase
Alternate names: fatA acyl-ACP thioesterase
EC Number: 3.1.2.14
Summary: Encodes a FatA acyl-ACP thioesterase
Biophysicochemical Properties: Kinetic parameters: KM=13.9 uM for myristoyl-ACP (14:0-ACP) {ECO:0000269 PubMed:12061798}; KM=8.9 uM for myristoleoyl-ACP (14:1-ACP) {ECO:0000269 PubMed:12061798}; KM=4.9 uM for palmitoyl-ACP (16:0-ACP) {ECO:0000269 PubMed:12061798}; KM=4.9 uM for palmitoleoyl-ACP (16:1-ACP) {ECO:0000269 PubMed:12061798}; KM=5.0 uM for stearoyl-ACP (18:0-ACP) {ECO:0000269 PubMed:12061798}; KM=3.1 uM for oleoyl-ACP (18:1-ACP) {ECO:0000269 PubMed:12061798}; Note=The catalytic efficiency for 18:1 is at least 20-fold higher than for other substrates.;
Catalytic Activity: Oleoyl-[acyl-carrier-protein] + H(2)O = [acyl- carrier-protein] + oleate. {ECO:0000269 PubMed:12061798}.
Function: Plays an essential role in chain termination during de novo fatty acid synthesis. Possesses high thioesterase activity for oleoyl-ACP versus other acyl-ACPs. Substrate preference is 18:1 > 18:0 > 16:1. {ECO:0000269 PubMed:12061798, ECO:0000269 PubMed:22002626}.
Similarity: Belongs to the acyl-ACP thioesterase family. {ECO:0000305}.
Subcellular Location: Plastid, chloroplast {ECO:0000305}.
KEGG pathways: Fatty acid biosynthesis
GO function: acyl-[acyl-carrier-protein] hydrolase activity (IDA); myristoyl-[acyl-carrier-protein] hydrolase activity (IEA); oleoyl-[acyl-carrier-protein] hydrolase activity (IEA); palmitoyl-[acyl-carrier-protein] hydrolase activity (IEA)
GO process: fatty acid biosynthetic process (IGI)
GO component: chloroplast (IEA)
Domains: Acyl-ACP thioesterase; HotDog domain